Organism: Homo sapiens
Source: CollecTRI2
Regulator class: DNA-binding transcription factor
Content: signed links from curated resources and from text mining of abstracts (ExTRI2); counts in brackets are statements of an increase or a decrease

Activated targets (1):
- CDKN1A (cyclin dependent kinase inhibitor 1A): ExTRI2 (2 up, 0 down); PMID 25560148

Regulator: ZNF777 (zinc finger protein 777)
